Organism: Rattus norvegicus
Source: CORUM 5.0

Subunits:
- Cacng8
- Dlg4
- Ppp3ca

Complex: Dlg4-Cacng8-Calna complex